# T-box(Asn) regulon

Organism: Staphylococcus epidermidis ATCC 12228
Source: RegPrecise 3
Regulator type: RNA regulatory element
Size: 2 genes in 1 operons
Method: comparative genomics reconstruction; positions are relative to the first gene's start codon

Regulated operons:
- hisS-aspS. Element: AATAAAACCGATATG... at -322 (score 55.6). Genes: hisS (SE1312): Histidyl-tRNA synthetase (EC 6.1.1.21); aspS (SE1311): Aspartyl-tRNA synthetase (EC 6.1.1.12).

Biological process: Amino acid metabolism
Effector: Asn-tRNA
Regulator family: RF00230
Regulog: T-box(Asn) - Staphylococcaceae
